C1a-C1b:*-C6a:C5a-C5a
KEGG reaction class RC00040 (atom-type changes at the reaction centre, the different atoms and the matched atoms)

## Substrate-product pairs
* Pyruvate / Oxaloacetate
* Malonyl-[acyl-carrier protein] / Acetyl-[acyl-carrier protein]
* Acetoacetate / Acetone
* Acetyl-CoA / Malonyl-CoA
* Acetophenone / 3-Oxo-3-phenylpropanoate
* 2-Undecanone / 3-Oxododecanoic acid
* 5-Hydroxy-5-(4-hydroxyphenyl)-3-oxopentanoate / 4-Hydroxy-4-(4-hydroxyphenyl)-butan-2-one

## Reactions
* Oxaloacetate + 2 Sodium cation <=> Pyruvate + CO2 + 2 Sodium cation (R12212)
* Malonyl-[acyl-carrier protein] <=> Acetyl-[acyl-carrier protein] + CO2 (R09482)
* Acetone + HCO3- + 2 ATP + 3 H2O <=> Acetoacetate + 2 AMP + 4 Orthophosphate (R05735)
* Acetyl-CoA + Carboxybiotin-carboxyl-carrier protein <=> Malonyl-CoA + Holo-[carboxylase] (R04386)
* ATP + Acetyl-CoA + HCO3- <=> ADP + Orthophosphate + Malonyl-CoA (R00742)
* ATP + Pyruvate + HCO3- <=> ADP + Orthophosphate + Oxaloacetate (R00344)
* 2 ATP + Acetophenone + HCO3- + H2O + H+ <=> 2 ADP + 2 Orthophosphate + 3-Oxo-3-phenylpropanoate (R05453)
* Malonyl-[acyl-carrier protein] + Biotinyl-[protein] <=> Acetyl-[acyl-carrier protein] + Carboxybiotinyl-[protein] (R08936)
* 3-Oxododecanoic acid <=> 2-Undecanone + CO2 (R03747)
* 5-Hydroxy-5-(4-hydroxyphenyl)-3-oxopentanoate <=> 4-Hydroxy-4-(4-hydroxyphenyl)-butan-2-one + CO2 (R13078)
* Malonyl-CoA + Pyruvate <=> Acetyl-CoA + Oxaloacetate (R00353)
* (S)-Methylmalonyl-CoA + Pyruvate <=> Propanoyl-CoA + Oxaloacetate (R00930)
* Acetoacetate <=> Acetone + CO2 (R01366)
* Malonyl-CoA <=> Acetyl-CoA + CO2 (R00233)
* Oxaloacetate <=> Pyruvate + CO2 (R00217)

## Pathways
* Citrate cycle (TCA cycle) (rn00020)
* Fatty acid biosynthesis (rn00061)
* Mycolic acid biosynthesis (rn00074)
* Aflatoxin biosynthesis (rn00254)
* beta-Alanine metabolism (rn00410)
* Pyruvate metabolism (rn00620)
* Propanoate metabolism (rn00640)
* Ethylbenzene degradation (rn00642)
* Butanoate metabolism (rn00650)
* Other carbon fixation pathways (rn00720)
* Degradation of flavonoids (rn00946)
* Metabolic pathways (rn01100)
* Biosynthesis of secondary metabolites (rn01110)
* Microbial metabolism in diverse environments (rn01120)
* Carbon metabolism (rn01200)
* Fatty acid metabolism (rn01212)
* Degradation of aromatic compounds (rn01220)
* Biosynthesis of amino acids (rn01230)

## Orthologs
* oxaloacetate decarboxylase [EC:4.1.1.112] (K01003)
* oxaloacetate decarboxylase (Na+ extruding) subunit alpha [EC:7.2.4.2] (K01571)
* oxaloacetate decarboxylase (Na+ extruding) subunit gamma (K01573)
* acetoacetate decarboxylase [EC:4.1.1.4] (K01574)
* malonyl-CoA decarboxylase [EC:4.1.1.9] (K01578)
* acetyl-CoA carboxylase / biotin carboxylase 2 [EC:6.4.1.2 6.3.4.14 2.1.3.15] (K01946)
* pyruvate carboxylase [EC:6.4.1.1] (K01958)
* pyruvate carboxylase subunit A [EC:6.4.1.1] (K01959)
* pyruvate carboxylase subunit B [EC:6.4.1.1] (K01960)
* acetyl-CoA carboxylase, biotin carboxylase subunit [EC:6.4.1.2 6.3.4.14] (K01961)
* acetyl-CoA carboxylase carboxyl transferase subunit alpha [EC:6.4.1.2 2.1.3.15] (K01962)
* acetyl-CoA carboxylase carboxyl transferase subunit beta [EC:6.4.1.2 2.1.3.15] (K01963)
* acetyl-CoA/propionyl-CoA carboxylase [EC:6.4.1.2 6.4.1.3] (K01964)
* acetyl-CoA carboxylase biotin carboxyl carrier protein (K02160)
* methylmalonyl-CoA carboxyltransferase 5S subunit [EC:2.1.3.1] (K03416)
* acetophenone carboxylase [EC:6.4.1.8] (K10701)
* acetone carboxylase, alpha subunit [EC:6.4.1.6] (K10854)
* acetone carboxylase, beta subunit [EC:6.4.1.6] (K10855)
* acetone carboxylase, gamma subunit [EC:6.4.1.6] (K10856)
* acetyl-CoA carboxylase / biotin carboxylase 1 [EC:6.4.1.2 6.3.4.14 2.1.3.15] (K11262)
* acetyl-CoA/propionyl-CoA/long-chain acyl-CoA carboxylase, biotin carboxylase, biotin carboxyl carrier protein [EC:6.4.1.2 6.4.1.3 6.4.1.- 6.3.4.14] (K11263)
* acetyl-CoA/propionyl-CoA carboxylase [EC:6.4.1.2 6.4.1.3 2.1.3.15] (K15036)
* biotin carboxyl carrier protein (K15037)
* methylmalonyl-CoA carboxyltransferase 12S subunit [EC:2.1.3.1] (K17489)
* methylmalonyl-CoA carboxyltransferase 1.3S subunit [EC:2.1.3.1] (K17490)
* acetyl-CoA/propionyl-CoA carboxylase carboxyl transferase subunit [EC:6.4.1.2 6.4.1.3 2.1.3.15] (K18472)
* acetyl-CoA/propionyl-CoA carboxylase [EC:6.4.1.2 6.4.1.3] (K18603)
* acetyl-CoA/propionyl-CoA carboxylase [EC:6.4.1.2 6.4.1.3 2.1.3.15] (K18604)
* biotin carboxyl carrier protein (K18605)
* acetyl-CoA/propionyl-CoA carboxylase carboxyl transferase subunit [EC:6.4.1.2 6.4.1.3 2.1.3.15] (K19312)
* carboxybiotin decarboxylase [EC:7.2.4.1] (K20509)
* acetyl-CoA/propionyl-CoA carboxylase, PccX subunit [EC:6.4.1.2 6.4.1.3] (K22568)
* naringenin degradation protein FdeI (K26185)
